Caption: CL deficiency causes an increase in mitochondrial ROS. CL is required for the structural assembly of the mitochondrial respiratory chain. CL deficiency causes a decrease in respiratory performance and an increase in ROS generation. Major pathways implicated in ROS signaling are shown. Hypoxia, TNFα signaling and activation of the PI3K/Akt pathway are associated with an increase in ROS levels. HIF-1α stabilization, and activation of AMPK, NF-κB and many MAPKs are dependent on ROS signaling.
Paper: Role of Cardiolipin in Mitochondrial Signaling Pathways. Jan Dudek. Front Cell Dev Biol. 2017;5:90. PMC5626828, F3
Pathway figure: CL deficiency causes an increase in mitochondrial ROS
